Curated chemical-gene interactions, Comparative Toxicogenomics Database (part 17 of 18)
Organism: Homo sapiens

- FOXP1 protein inhibits the reaction [the compound results in increased positive regulation of reactive oxygen species biosynthetic process], in Mesangial Cells, Cells, Cultured (PMID 31494106)
- Furans analog inhibits the reaction [the compound results in increased positive regulation of reactive oxygen species biosynthetic process], in Erythrocytes (PMID 28911973)
- GLO1 inhibits the reaction [the compound results in increased positive regulation of reactive oxygen species biosynthetic process], in Aorta, Endothelial Cells, Cells, Cultured (PMID 19833897)
- glucogallin inhibits the reaction [the compound results in increased positive regulation of reactive oxygen species biosynthetic process], in Retinal Pigment Epithelium, Cell Line (PMID 25451566)
- the compound deficiency results in increased positive regulation of reactive oxygen species biosynthetic process, in Gastric Mucosa, Cell Line, Tumor (PMID 35427737)
- the compound inhibits the reaction [Metformin results in increased positive regulation of reactive oxygen species biosynthetic process], in Hep G2 Cells (PMID 33838154)
- the compound promotes the reaction [4-Nitroquinoline-1-oxide results in increased positive regulation of reactive oxygen species biosynthetic process], in Liver, Hepatocytes, Cell Line, Tumor (PMID 32942007)
- the compound promotes the reaction [Cadmium results in increased positive regulation of reactive oxygen species biosynthetic process], in Hep G2 Cells (PMID 39191366)
- the compound results in increased positive regulation of reactive oxygen species biosynthetic process, in Human Umbilical Vein Endothelial Cells, Cells, Cultured (PMID 23329836)
- the compound results in increased positive regulation of reactive oxygen species biosynthetic process, in Retinal Pigment Epithelium, Cell Line (PMID 25451566)
- the compound results in increased positive regulation of reactive oxygen species biosynthetic process, in Human Umbilical Vein Endothelial Cells (PMID 26188290)
- the compound results in increased positive regulation of reactive oxygen species biosynthetic process, in Aorta, Endothelial Cells, Cells, Cultured (PMID 19833897)
- the compound results in increased positive regulation of reactive oxygen species biosynthetic process, in HEK293 Cells (PMID 12531891)
- the compound results in increased positive regulation of reactive oxygen species biosynthetic process, in Retina, Endothelial Cells (PMID 20524146)
- the compound results in increased positive regulation of reactive oxygen species biosynthetic process, in Hep G2 Cells (PMID 23647015, 32942007)
- the compound results in increased positive regulation of reactive oxygen species biosynthetic process, in Erythrocytes (PMID 28911973)
- the compound results in increased positive regulation of reactive oxygen species biosynthetic process, in Mesangial Cells, Cells, Cultured (PMID 31494106)
- the compound results in increased positive regulation of reactive oxygen species biosynthetic process, in Human Umbilical Vein Endothelial Cells, Cytoplasm (PMID 31115753)
- the compound results in increased positive regulation of reactive oxygen species biosynthetic process, in Human Umbilical Vein Endothelial Cells, Mitochondria (PMID 31115753)
- the compound results in increased positive regulation of reactive oxygen species biosynthetic process, in Kidney Tubules, Proximal, Epithelial Cells, Cell Line (PMID 37473909)
- the compound results in increased positive regulation of reactive oxygen species biosynthetic process, in Eye, Retina, Endothelial Cells, Cell Line (PMID 39719253)
- [the compound results in increased positive regulation of reactive oxygen species biosynthetic process] which results in decreased activity of KCNH2 protein, in HEK293 Cells (PMID 12531891)
- loganin inhibits the reaction [the compound results in increased positive regulation of reactive oxygen species biosynthetic process], in Kidney Tubules, Proximal, Epithelial Cells, Cell Line (PMID 37473909)
- manganese chloride inhibits the reaction [the compound results in increased positive regulation of reactive oxygen species biosynthetic process], in Human Umbilical Vein Endothelial Cells, Cells, Cultured (PMID 23329836)
- manganese(III)-tetrakis(4-benzoic acid)porphyrin inhibits the reaction [the compound results in increased positive regulation of reactive oxygen species biosynthetic process], in HEK293 Cells (PMID 12531891)
- manganese(III)-tetrakis(4-benzoic acid)porphyrin inhibits the reaction [the compound results in increased positive regulation of reactive oxygen species biosynthetic process], in Retina, Endothelial Cells (PMID 20524146)
- MitoTEMPO inhibits the reaction [the compound results in increased positive regulation of reactive oxygen species biosynthetic process], in Human Umbilical Vein Endothelial Cells, Cytoplasm (PMID 31115753)
- MitoTEMPO inhibits the reaction [the compound results in increased positive regulation of reactive oxygen species biosynthetic process], in Human Umbilical Vein Endothelial Cells, Mitochondria (PMID 31115753)
- [[[Oxygen deficiency co-treated with the compound deficiency] affects the localization of GSDMD protein alternative form] which results in increased positive regulation of reactive oxygen species biosynthetic process] which results in increased abundance of Reactive Oxygen Species, in Brain, Pericytes, Mitochondria, Mitochondrial Membranes, Cell Line (PMID 37127800)
- [Palmitic Acid co-treated with the compound] results in increased positive regulation of reactive oxygen species biosynthetic process, in Kidney (PMID 37523837)
- Quercetin inhibits the reaction [the compound results in increased positive regulation of reactive oxygen species biosynthetic process], in Hep G2 Cells (PMID 23647015)
- Resveratrol inhibits the reaction [the compound results in increased positive regulation of reactive oxygen species biosynthetic process], in Human Umbilical Vein Endothelial Cells (PMID 26188290)
- Resveratrol inhibits the reaction [the compound results in increased positive regulation of reactive oxygen species biosynthetic process], in Eye, Retina, Endothelial Cells, Cell Line (PMID 39719253)
- scutellarin inhibits the reaction [[cobaltous chloride co-treated with the compound] results in increased positive regulation of reactive oxygen species biosynthetic process], in Retina, Endothelial Cells, Cells, Cultured (PMID 25192544)
- SIRT1 protein promotes the reaction [Resveratrol inhibits the reaction [the compound results in increased positive regulation of reactive oxygen species biosynthetic process]], in Eye, Retina, Endothelial Cells, Cell Line (PMID 39719253)
- SOD2 inhibits the reaction [the compound results in increased positive regulation of reactive oxygen species biosynthetic process], in Aorta, Endothelial Cells, Cells, Cultured (PMID 19833897)
- Sodium Cyanide inhibits the reaction [the compound results in increased positive regulation of reactive oxygen species biosynthetic process], in HEK293 Cells (PMID 12531891)
- Thenoyltrifluoroacetone inhibits the reaction [the compound results in increased positive regulation of reactive oxygen species biosynthetic process], in Retina, Endothelial Cells (PMID 20524146)
- UCP1 inhibits the reaction [the compound results in increased positive regulation of reactive oxygen species biosynthetic process], in Aorta, Endothelial Cells, Cells, Cultured (PMID 19833897)
- zhenwu decoction inhibits the reaction [[Palmitic Acid co-treated with the compound] results in increased positive regulation of reactive oxygen species biosynthetic process], in Kidney (PMID 37523837)
- diallyl trisulfide inhibits the reaction [the compound results in increased positive regulation of release of cytochrome c from mitochondria], in Human Umbilical Vein Endothelial Cells (PMID 31115753)
- the compound results in increased positive regulation of release of cytochrome c from mitochondria, in Human Umbilical Vein Endothelial Cells (PMID 31115753)
- MitoTEMPO inhibits the reaction [the compound results in increased positive regulation of release of cytochrome c from mitochondria], in Human Umbilical Vein Endothelial Cells (PMID 31115753)
- the compound results in increased positive regulation of response to DNA damage stimulus, in Human Umbilical Vein Endothelial Cells (PMID 35568294)
- the compound results in increased positive regulation of response to DNA damage stimulus, in HeLa Cells (PMID 35568294)
- Metformin inhibits the reaction [the compound results in increased positive regulation of response to DNA damage stimulus], in Human Umbilical Vein Endothelial Cells (PMID 35568294)
- [the compound results in increased positive regulation of serotonin secretion] which results in increased export of Serotonin, in Colon, Caco-2 Cells (PMID 28192456)
- homoeriodictyol inhibits the reaction [[the compound results in increased positive regulation of serotonin secretion] which results in increased export of Serotonin], in Colon, Caco-2 Cells (PMID 28192456)
- the compound affects positive regulation of superoxide anion generation, in PC12 Cells (PMID 24218232)
- Resveratrol inhibits the reaction [the compound affects positive regulation of superoxide anion generation], in PC12 Cells (PMID 24218232)
- dorsomorphin inhibits the reaction [Resveratrol inhibits the reaction [the compound results in decreased positive regulation of superoxide dismutase activity]], in Human Umbilical Vein Endothelial Cells (PMID 26188290)
- the compound results in decreased positive regulation of superoxide dismutase activity, in Human Umbilical Vein Endothelial Cells (PMID 26188290)
- Resveratrol inhibits the reaction [the compound results in decreased positive regulation of superoxide dismutase activity], in Human Umbilical Vein Endothelial Cells (PMID 26188290)
- [the compound deficiency co-treated with Oxygen deficiency] results in increased positive regulation of tight junction disassembly, in Heart, Microvessels, Endothelial Cells, Cell Line (PMID 38528077)
- nuciferine inhibits the reaction [[the compound deficiency co-treated with Oxygen deficiency] results in increased positive regulation of tight junction disassembly], in Heart, Microvessels, Endothelial Cells, Cell Line (PMID 38528077)
- Wortmannin inhibits the reaction [nuciferine inhibits the reaction [[the compound deficiency co-treated with Oxygen deficiency] results in increased positive regulation of tight junction disassembly]], in Heart, Microvessels, Endothelial Cells, Cell Line (PMID 38528077)
- [ATF4 protein results in increased susceptibility to the compound] which results in increased positive regulation of transcription by RNA polymerase II, in HEK293 Cells (PMID 27278863)
- [[MAP2K6 gene mutant form results in increased activity of MAP2K6 protein] which results in increased susceptibility to the compound] which results in increased positive regulation of transcription by RNA polymerase II, in HEK293 Cells (PMID 27278863)
- [[MAP3K1 gene mutant form results in increased activity of MAP3K1 protein] which results in increased susceptibility to the compound] which results in increased positive regulation of transcription by RNA polymerase II, in HEK293 Cells (PMID 27278863)
- the compound results in increased positive regulation of transcription from RNA polymerase II promoter in response to oxidative stress, in Hep G2 Cells (PMID 33838154)
- the compound affects positive regulation of tumor necrosis factor production, in Endothelial Cells, Cells, Cultured (PMID 24436987)
- the compound affects positive regulation of tumor necrosis factor production, in Endothelial Cells, Cell Line (PMID 24513509)
- [Resveratrol affects the localization of RELA protein] inhibits the reaction [the compound affects positive regulation of tumor necrosis factor production], in Endothelial Cells, Cells, Cultured (PMID 24436987)
- [Resveratrol affects the localization of RELA protein] inhibits the reaction [the compound affects positive regulation of tumor necrosis factor production], in Endothelial Cells, Cell Line (PMID 24513509)
- Resveratrol inhibits the reaction [the compound affects positive regulation of tumor necrosis factor production], in Endothelial Cells, Cells, Cultured (PMID 24436987)
- Resveratrol inhibits the reaction [the compound affects positive regulation of tumor necrosis factor production], in Endothelial Cells, Cell Line (PMID 24513509)
- the compound results in increased positive regulation of type B pancreatic cell apoptotic process, in Islets of Langerhans (PMID 34588186)
- imeglimin inhibits the reaction [the compound results in increased positive regulation of type B pancreatic cell apoptotic process], in Islets of Langerhans (PMID 34588186)
- 6-chloro-2,3,4,9-tetrahydro-1H-carbazole-1-carboxamide inhibits the reaction [Resveratrol inhibits the reaction [the compound affects positive regulation of tyrosine phosphorylation of STAT protein]], in Hep G2 Cells (PMID 24064760)
- the compound affects positive regulation of tyrosine phosphorylation of STAT protein, in Hep G2 Cells (PMID 24064760)
- Resveratrol inhibits the reaction [the compound affects positive regulation of tyrosine phosphorylation of STAT protein], in Hep G2 Cells (PMID 24064760)
- [bexagliflozin results in increased positive regulation of urine volume] which results in increased export of and results in decreased abundance of the compound, in Urine (PMID 36867399)
- the compound results in increased positive regulation of vascular endothelial growth factor production, in Retina, Endothelial Cells (PMID 20524146)
- manganese(III)-tetrakis(4-benzoic acid)porphyrin inhibits the reaction [the compound results in increased positive regulation of vascular endothelial growth factor production], in Retina, Endothelial Cells (PMID 20524146)
- Thenoyltrifluoroacetone inhibits the reaction [the compound results in increased positive regulation of vascular endothelial growth factor production], in Retina, Endothelial Cells (PMID 20524146)
- [INS protein co-treated with the compound] results in decreased primary metabolic process, in Neural Stem Cells, Cell Line, Tumor, Mitochondria (PMID 28951307)
- Kynurenic Acid inhibits the reaction [[INS protein co-treated with the compound] results in decreased primary metabolic process], in Neural Stem Cells, Cell Line, Tumor, Mitochondria (PMID 28951307)
- aspalathin inhibits the reaction [the compound results in increased protein import into nucleus], in Human Umbilical Vein Endothelial Cells (PMID 25338943)
- aspalathin inhibits the reaction [[the compound results in increased protein import into nucleus] which affects the localization of RELA protein], in Human Umbilical Vein Endothelial Cells (PMID 25338943)
- the compound affects protein import into nucleus, in Hep G2 Cells, Cell Nucleus (PMID 33930463)
- [the compound affects protein import into nucleus] which results in increased import of MLXIP protein, in Hep G2 Cells, Cell Nucleus (PMID 33930463)
- [the compound affects protein import into nucleus] which results in increased import of RELA protein, in Hep G2 Cells, Cell Nucleus (PMID 33930463)
- the compound results in increased protein import into nucleus, in Human Umbilical Vein Endothelial Cells (PMID 25338943)
- [the compound results in increased protein import into nucleus] which affects the localization of RELA protein, in Human Umbilical Vein Endothelial Cells (PMID 25338943)
- nothofagin inhibits the reaction [the compound results in increased protein import into nucleus], in Human Umbilical Vein Endothelial Cells (PMID 25338943)
- nothofagin inhibits the reaction [[the compound results in increased protein import into nucleus] which affects the localization of RELA protein], in Human Umbilical Vein Endothelial Cells (PMID 25338943)
- pyrrolidine dithiocarbamic acid inhibits the reaction [[the compound affects protein import into nucleus] which results in increased import of MLXIP protein], in Hep G2 Cells, Cell Nucleus (PMID 33930463)
- RELA protein affects the reaction [[the compound affects protein import into nucleus] which results in increased import of MLXIP protein], in Hep G2 Cells, Cell Nucleus (PMID 33930463)
- SRI protein inhibits the reaction [[the compound affects protein import into nucleus] which results in increased import of MLXIP protein], in Hep G2 Cells, Cell Nucleus (PMID 33930463)
- SOD2 protein inhibits the reaction [the compound results in increased protein kinase C activity], in Aorta, Endothelial Cells, Intracellular Space, Membranes (PMID 14523042)
- the compound deficiency results in increased protein lipidation, in MCF-7 Cells (PMID 29649567)
- the compound deficiency results in increased protein lipidation, in Breast, Cell Line, Tumor (PMID 29649567)
- the compound deficiency results in decreased protein lipidation involved in autophagosome assembly, in Caco-2 Cells (PMID 34580807)
- U 0126 inhibits the reaction [the compound deficiency results in increased protein lipidation involved in autophagosome assembly], in Caco-2 Cells (PMID 34580807)
- Furans analog inhibits the reaction [the compound results in increased protein oxidation], in Erythrocytes (PMID 28911973)
- the compound results in increased protein oxidation, in Embryo, Mammalian, Aorta, Thoracic, Muscle, Smooth, Vascular, Cell Line (PMID 20691780)
- the compound results in increased protein oxidation, in Erythrocytes (PMID 28911973)
- [[the compound co-treated with Oxygen deficiency] results in increased activity of PARP1 protein] which results in increased protein poly-ADP-ribosylation, in Human Umbilical Vein Endothelial Cells (PMID 27288104)
- [the compound co-treated with Oxygen deficiency] results in increased protein poly-ADP-ribosylation, in Human Umbilical Vein Endothelial Cells (PMID 27288104)
- [the compound results in increased activity of PARP1 protein] which results in increased protein poly-ADP-ribosylation, in Human Umbilical Vein Endothelial Cells (PMID 27288104)
- the compound results in increased protein poly-ADP-ribosylation, in Human Umbilical Vein Endothelial Cells (PMID 27288104)
- the compound results in increased pyroptosis, in Retina, Microvessels, Endothelial Cells, Cells, Cultured (PMID 35607288)
- the compound results in increased pyroptosis, in Retinal Pigment Epithelium, Cells, Cultured (PMID 38088496)
- [the compound results in increased pyroptosis] which results in increased cleavage of CASP1 protein, in Retina, Microvessels, Endothelial Cells, Cells, Cultured (PMID 35607288)
- [the compound results in increased pyroptosis] which results in increased cleavage of GSDMD protein, in Retina, Microvessels, Endothelial Cells, Cells, Cultured (PMID 35607288)
- [the compound results in increased pyroptosis] which results in increased expression of and results in increased cleavage of CASP1 protein, in Retinal Pigment Epithelium, Cells, Cultured (PMID 38088496)
- HAGLR protein inhibits the reaction [[the compound results in increased pyroptosis] which results in increased expression of and affects the cleavage of CASP1 protein], in Retinal Pigment Epithelium, Cells, Cultured (PMID 38088496)
- HAGLR protein inhibits the reaction [MIR106B inhibits the reaction [the compound results in increased pyroptosis]], in Retinal Pigment Epithelium, Cells, Cultured (PMID 38088496)
- HAGLR protein promotes the reaction [the compound results in increased pyroptosis], in Retinal Pigment Epithelium, Cells, Cultured (PMID 38088496)
- MIR106B inhibits the reaction [the compound results in increased pyroptosis], in Retinal Pigment Epithelium, Cells, Cultured (PMID 38088496)
- MIR200C mRNA affects the reaction [the compound results in increased pyroptosis], in Retina, Microvessels, Endothelial Cells, Cells, Cultured (PMID 35607288)
- [4-phenyl-5-(4-nitrocinnamoyl)-1,3,4-thiadiazolium-2-phenylamine co-treated with the compound] affects pyruvate metabolic process, in Brain, Cell Line, Tumor (PMID 35420333)
- [[4-phenyl-5-(4-nitrocinnamoyl)-1,3,4-thiadiazolium-2-phenylamine co-treated with the compound] affects pyruvate metabolic process] which results in decreased abundance of Pyruvic Acid, in Brain, Cell Line, Tumor (PMID 35420333)
- [Palmitic Acid co-treated with the compound] results in increased reactive nitrogen species metabolic process, in Hep G2 Cells (PMID 24451382)
- 2,3-bis(4-hydroxyphenyl)-propionitrile inhibits the reaction [4,4',4''-(4-propyl-((1)H)-pyrazole-1,3,5-triyl) tris-phenol inhibits the reaction [the compound results in increased reactive oxygen species biosynthetic process]], in Aorta, Muscle, Smooth, Vascular, Cells, Cultured (PMID 20962025)
- 4,4',4''-(4-propyl-((1)H)-pyrazole-1,3,5-triyl) tris-phenol inhibits the reaction [the compound results in increased reactive oxygen species biosynthetic process], in Aorta, Muscle, Smooth, Vascular, Cells, Cultured (PMID 20962025)
- [6-chloro-2,3,4,9-tetrahydro-1H-carbazole-1-carboxamide co-treated with the compound] results in increased reactive oxygen species biosynthetic process, in Human Umbilical Vein Endothelial Cells, Intracellular Space (PMID 30431688)
- Acetylcysteine inhibits the reaction [the compound promotes the reaction [Air Pollutants results in increased reactive oxygen species biosynthetic process]], in U937 Cells (PMID 26179980)
- Acetylcysteine inhibits the reaction [the compound promotes the reaction [Particulate Matter results in increased reactive oxygen species biosynthetic process]], in U937 Cells (PMID 26179980)
- Acetylcysteine inhibits the reaction [the compound results in increased reactive oxygen species biosynthetic process], in Hep G2 Cells, Intracellular Space (PMID 21031461)
- apigenin-6,8-di-C-glycopyranoside inhibits the reaction [[the compound results in increased reactive oxygen species biosynthetic process] which results in increased abundance of Reactive Oxygen Species], in Human Umbilical Vein Endothelial Cells (PMID 26766560)
- asiatic acid inhibits the reaction [the compound results in increased reactive oxygen species biosynthetic process], in Human Umbilical Vein Endothelial Cells (PMID 30802477)
- asiatic acid promotes the reaction [Carnosine inhibits the reaction [the compound results in increased reactive oxygen species biosynthetic process]], in Human Umbilical Vein Endothelial Cells (PMID 30802477)
- aucubin inhibits the reaction [[the compound co-treated with TGFB1 protein] results in increased reactive oxygen species biosynthetic process], in Liver (PMID 35961541)
- Carnosine inhibits the reaction [the compound results in increased reactive oxygen species biosynthetic process], in Human Umbilical Vein Endothelial Cells (PMID 30802477)
- Carnosine promotes the reaction [asiatic acid inhibits the reaction [the compound results in increased reactive oxygen species biosynthetic process]], in Human Umbilical Vein Endothelial Cells (PMID 30802477)
- CAT protein inhibits the reaction [the compound promotes the reaction [Air Pollutants results in increased reactive oxygen species biosynthetic process]], in U937 Cells (PMID 26179980)
- CAT protein inhibits the reaction [the compound promotes the reaction [Particulate Matter results in increased reactive oxygen species biosynthetic process]], in U937 Cells (PMID 26179980)
- EPO protein inhibits the reaction [the compound results in increased reactive oxygen species biosynthetic process], in Bicuspid, Periodontal Ligament, Stem Cells, Cells, Cultured (PMID 30894315)
- Fulvestrant inhibits the reaction [4,4',4''-(4-propyl-((1)H)-pyrazole-1,3,5-triyl) tris-phenol inhibits the reaction [the compound results in increased reactive oxygen species biosynthetic process]], in Aorta, Muscle, Smooth, Vascular, Cells, Cultured (PMID 20962025)
- [the compound co-treated with TGFB1 protein] results in increased reactive oxygen species biosynthetic process, in Liver (PMID 35961541)
- [the compound deficiency affects the susceptibility to NFE2L2 protein] which affects reactive oxygen species biosynthetic process, in MCF-7 Cells (PMID 29649567)
- the compound promotes the reaction [Air Pollutants results in increased reactive oxygen species biosynthetic process], in U937 Cells (PMID 26179980)
- the compound promotes the reaction [Particulate Matter results in increased reactive oxygen species biosynthetic process], in U937 Cells (PMID 26179980)
- the compound results in increased reactive oxygen species biosynthetic process, in Aorta, Muscle, Smooth, Vascular, Cells, Cultured (PMID 20962025)
- the compound results in increased reactive oxygen species biosynthetic process, in Bicuspid, Periodontal Ligament, Stem Cells, Cells, Cultured (PMID 30894315)
- the compound results in increased reactive oxygen species biosynthetic process, in Human Umbilical Vein Endothelial Cells (PMID 30802477)
- the compound results in increased reactive oxygen species biosynthetic process, in Human Umbilical Vein Endothelial Cells, Intracellular Space (PMID 30431688)
- the compound results in increased reactive oxygen species biosynthetic process, in Hep G2 Cells, Intracellular Space (PMID 21031461)
- [the compound results in increased reactive oxygen species biosynthetic process] which results in increased abundance of Reactive Oxygen Species, in Human Umbilical Vein Endothelial Cells (PMID 26766560)
- salvianolic acid inhibits the reaction [[6-chloro-2,3,4,9-tetrahydro-1H-carbazole-1-carboxamide co-treated with the compound] results in increased reactive oxygen species biosynthetic process], in Human Umbilical Vein Endothelial Cells, Intracellular Space (PMID 30431688)
- salvianolic acid inhibits the reaction [the compound results in increased reactive oxygen species biosynthetic process], in Human Umbilical Vein Endothelial Cells, Intracellular Space (PMID 30431688)
- scolymoside inhibits the reaction [[the compound results in increased reactive oxygen species biosynthetic process] which results in increased abundance of Reactive Oxygen Species], in Human Umbilical Vein Endothelial Cells (PMID 26766560)
- 2-(2-amino-3-methoxyphenyl)-4H-1-benzopyran-4-one inhibits the reaction [Phytic Acid inhibits the reaction [[the compound affects reactive oxygen species metabolic process] which results in increased abundance of Reactive Oxygen Species]], in Bone Marrow, Stem Cells, Cells, Cultured (PMID 38000455)
- 2-(4-morpholinyl)-8-phenyl-4H-1-benzopyran-4-one inhibits the reaction [spiraeoside inhibits the reaction [[the compound affects reactive oxygen species metabolic process] which results in increased abundance of Reactive Oxygen Species]], in Myocytes, Cardiac, Cell Line, Transformed, Intracellular Space (PMID 32602595)
- acadesine inhibits the reaction [[[the compound co-treated with Palmitic Acid] results in increased reactive oxygen species metabolic process] which results in increased abundance of Reactive Oxygen Species], in Kidney Tubules, Proximal, Cell Line, Transformed (PMID 39265716)
- dorsomorphin promotes the reaction [[[the compound co-treated with Palmitic Acid] results in increased reactive oxygen species metabolic process] which results in increased abundance of Reactive Oxygen Species], in Kidney Tubules, Proximal, Cell Line, Transformed (PMID 39265716)
- Fluorometholone inhibits the reaction [[the compound affects reactive oxygen species metabolic process] which results in increased abundance of Reactive Oxygen Species], in Retina, Endothelial Cells, Cells, Cultured, Intracellular Space (PMID 35264022)
- ginsenoside Rg3 inhibits the reaction [[the compound results in increased reactive oxygen species metabolic process] which results in increased abundance of Reactive Oxygen Species], in Retina, Endothelial Cells (PMID 39579577)
- the compound affects reactive oxygen species metabolic process, in Myocytes, Cardiac, Cell Line, Transformed, Intracellular Space (PMID 32602595)
- the compound affects reactive oxygen species metabolic process, in Pancreas, Cell Line, Tumor (PMID 33992720)
- the compound affects reactive oxygen species metabolic process, in Retina, Endothelial Cells, Cells, Cultured, Intracellular Space (PMID 35264022)
- the compound affects reactive oxygen species metabolic process, in Endothelial Progenitor Cells, Cells, Cultured (PMID 37417536)
- the compound affects reactive oxygen species metabolic process, in Bone Marrow, Stem Cells, Cells, Cultured (PMID 38000455)
- [the compound affects reactive oxygen species metabolic process] which results in increased abundance of Reactive Oxygen Species, in Myocytes, Cardiac, Cell Line, Transformed, Intracellular Space (PMID 32602595)
- [the compound affects reactive oxygen species metabolic process] which results in increased abundance of Reactive Oxygen Species, in Pancreas, Cell Line, Tumor (PMID 33992720)
- [the compound affects reactive oxygen species metabolic process] which results in increased abundance of Reactive Oxygen Species, in Retina, Endothelial Cells, Cells, Cultured, Intracellular Space (PMID 35264022)

Compound: Glucose (MeSH D005947)
